Chk1-controlled and DNA-damage induced centrosome duplication

Organism: Gallus gallus
Source: Reactome R-GGA-217106

Centrosomal abnormalities are frequently observed in cancers and in cells with defective DNA repair. Chk1 controlled centrosome duplication is a general response to DNA damage in tumor cells, especially in cells arrested at the G2-M phase of the cell cycle or in an extended S-phase under conditions of hydroxyurea-induced replication stress. Chicken DT40 cells expressing kinase-dead (D130A) or phosphorylation site(S345A) Chk1 mutants, or cells in which Chk1 levels were knocked down, did not show centrosome overduplication, indicating an essential role of Chk1 catalytic activity in this process. The centrosomal localization of human Chk1 also indicates a potential role at the centrosome. It is still unclear whether the actual role for Chk1 signaling is to cause a cell-cycle delay, or if Chk1 directly affects centromere amplification upon DNA damage. A role for Cdc25-mediated regulation of Cdk2 (cyclin dependent kinase2) acting downstream of Chk1 has also been implicated.
PMID: 17468739, 15311285

Parent pathway: DNA repair

Steps, following the curated links (steps without a link are placed after those that make their inputs):

1. Generation of a DNA double strand break
Reaction: DNA => 3' ends of DNA double strand break
Takes place in: nucleoplasm
Various DNA damage conditions generate DNA double-strand breaks with accessible 3' ends (Muid et al. 2012).
Followed by: step 4, step 2
Leads on, in another pathway, to: Binding of RPA heterotrimer to 3' double stranded DNA break (in Processing of DNA double-strand break ends)

2. Association of MRE11 and NBS1 leads to nuclear localization of MRN complex
Reaction: NBS, Nijmegen breakage syndrome protein 1 homolog (NBN) + MRE11-RAD50 complex => MRE11-RAD50-NBS1 complex
Takes place in: nucleoplasm
MRE11-RAD50-NBS1 (MRN) is a ubiquitous and conserved nuclease complex involved in DNA break repair, cell cycle checkpoint control, meiotic recombination and telomere maintenance. MRE11 and RAD50 are homologs of proteins first identified in yeast by their effects on meiotic recombination (MRE11) and radiation sensitivity (RAD50). NBS1 (also known as nibrin) is mutated in the human genetic disease Nijmegen breakage syndrome. MRE11 and RAD50 form the catalytic core of the MRN complex; exonucleolytic and endonucleolytic activities are vested in MRE11; and DNA binding and ATPase activities are in RAD50. Chicken NBS1 is the regulatory subunit that interacts with MRE11 via its BRCA1 C terminus domain (aa 665-693) to govern nuclear localization and to generate a MRN-complex with a nuclease activity. The N-terminus region of NBS1, known as the forkhead-associated (FHA) domain, regulates nuclear foci formation of the multiprotein complex in response to DNA damage. NBS1 also responds to and regulates the ATM kinase, which is missing in the human genetic disease ataxia telangiectasia and is critical for cell cycle checkpoint signaling. Ectopic expression of NBS1, the regulatory subunit of MRN, accelerates gene conversion in the chicken B cell line DT40 suggesting that MRN promotes DNA cleavage and/or mutagenic repair of lesions initiated by activation induced deaminase, acting in the shared pathway of immunoglobulin gene diversification.
Where:
  MRE11-RAD50 complex = complex of RAD50, MRE11A
  MRE11-RAD50-NBS1 complex = complex of NBS, Nijmegen breakage syndrome protein 1 homolog (NBN), MRE11-RAD50 complex
PMID: 11062235, 15937485, 15162012
Follows, from another pathway: Association of MRE11 with RAD50 (in Recruitment of repair and signaling proteins to double-strand breaks)
Followed by: step 3

3. Phosphorylation of Chk1 by ATR
Reaction: CHEK1 + ATP => phospho-CHEK1 + ADP
Takes place in: nucleoplasm
Catalysed by: ATR (Unknown), protein serine/threonine kinase activity (EC 2.7.11.-)
Activators (+): Rad17-replication factor C (RFC), the clamp loader | Rad9-Hus1-Rad1(9-1-1) clamp
Chk1 phosphorylation on Ser-345 is mediated by ATR kinase upon replication stress induced by hydroxyurea, aphidicolin, etc. The process requires intact Rad17-RFC and 9 1 1 complexes although ATM is dispensable. It is further noted that this replication checkpoint may be dispensable for blocking mitotic entry but required for recovery of stalled DNA replication forks.
Where:
  phospho-CHEK1: with O-phospho-L-serine at 345
  Rad17-replication factor C (RFC), the clamp loader = complex of RAD17, RFC2
  Rad9-Hus1-Rad1(9-1-1) clamp = complex of RAD9A, RAD1 (Unknown), HUS1 (Unknown)
PMID: 15066121
Follows, from another pathway: Activation of ATR by interaction with RAD9-TopBP1 complex (in Homologous recombination repair of replication-dependent DSB)

4. Activation and association of ATM kinase at the DNA damage sites
Reaction: Dimeric ATM => 2 Activated-ATM kinase
Takes place in: nucleoplasm
Activators (+): NBS, Nijmegen breakage syndrome protein 1 homolog (NBN) | MRE11-RAD50-NBS1 complex
ATM, a serine-threonine kinase, belongs to a large family with phosphatiylinositol kinase domains at their extreme C termini. DNA double strand breaks induced by IR and other cellular insults induce ATM phosphorylation. Chicken DT 40 cells are p53-null and serve as an excellent tool to reveal p53-independent functions of ATM during cell cycle checkpoint signaling and during DNA repair. In a corresponding human reaction, DNA damage activates ATM through intermolecular autophosphorylation (at Ser 1981) and dimer dissociation. However, in chicken ATM, this site is not conserved and some agents such as okadaic acid induce ATM autophosphorylation but fail to activate ATM kinase activity. The role of autophosphorylation in activation of the chicken ATM kinase is thus not completely understood. In vertebrate cells, ATM is directly activated by agents that modify free -SH groups, and induces a significant downstream response. ATM activation by DNA damage, on the other hand, requires NBS1 and a functional MRN-complex to be recruited to the DNA damage site. DNA damage-dependent activation leads to subsequent phosphorylation of ATM target proteins such as gamma-H2AX, NBS1, CHK1, CHK2, SMC1, etc.
Where:
  Dimeric ATM = complex of 2 ATM
  Activated-ATM kinase: with O-phospho-L-serine
PMID: 10597300, 15635255, 16824197, 12556884
Leads on, in another pathway, to: Phosphorylation of H2AX at S139 by ATM at the site of DSB (in ATM mediated phosphorylation of repair proteins); ATM mediated phosphorylation of repair proteins

5. Phosphorylation of Chk1 by ATM upon DNA damage
Reaction: CHEK1 + ATP => phospho-CHEK1 + ADP
Takes place in: nucleoplasm
Catalysed by: ATM, protein serine/threonine kinase activity (active unit: C-terminal PI3-kinase (ATM)) (EC 2.7.11.-)
Although ATM is dispensable for Chk1 phosphorylation, caffeine abrogated centrosome amplification in both ATM (ataxia telangiectasia, mutated)- and ATR (ATM and Rad3-related)-defective cells, indicates a complementary or redundant role for these DNA-damage-responsive kinases in Chk1 phosphorylation and the centrosomal responses to DNA damage.
PMID: 17468739, 15311285

Members (9): ATM, CHEK1, MRE11, NBN, RAD50, RFC2, Unknown, rad17, rad9